Transcription factor: DNMT3A (DNA methyltransferase 3 alpha)
Organism: Homo sapiens
Source: CollecTRI
Content: signed transcription factor to target gene interactions collected from curated and text-mined resources

Activated targets (1):
- AXIN2 (axin 2): GEREDB; PMID 19454286

Repressed targets (19):
- CDKN2B (cyclin dependent kinase inhibitor 2B): SIGNOR; PMID 26350239
- CDKN2D (cyclin dependent kinase inhibitor 2D): SIGNOR; PMID 26350239
- DPP6 (dipeptidyl peptidase like 6): ExTRI, SIGNOR; PMID 23409053
- CDH1 (cadherin 1): ExTRI, GEREDB; PMID 16887905, 18974268
- MEIS1 (Meis homeobox 1): SIGNOR; PMID 28288143
- CDKN2C (cyclin dependent kinase inhibitor 2C): SIGNOR; PMID 26350239
- FGF21 (fibroblast growth factor 21): SIGNOR; PMID 29091029
- POU5F1 (POU class 5 homeobox 1): ExTRI, NTNU curated, TRRUST; PMID 21608077, 22867868
- CDKN1A (cyclin dependent kinase inhibitor 1A): ExTRI, NTNU curated, TRRUST; PMID 15616584, 16131836, 20473858, 24957603
- IGFBP3 (insulin like growth factor binding protein 3): TRRUST; PMID 19070387
- SIM1 (SIM bHLH transcription factor 1): GOA; PMID 23042785
- TGFB2 (transforming growth factor beta 2): GOA; PMID 23042785
- HOXA9 (homeobox A9): SIGNOR; PMID 24280869
- CDKN2A (cyclin dependent kinase inhibitor 2A): ExTRI, SIGNOR, TRRUST; PMID 17490527, 19786833, 20620135, 26350239
- KLF4 (KLF transcription factor 4): ExTRI, NTNU curated; PMID 24755985
- MLH1 (mutL homolog 1): GOA; PMID 23042785
- CCND1 (cyclin D1): GOA, SIGNOR; PMID 19786833
- CDH6 (cadherin 6): TRRUST; PMID 19070387
- TIMP2 (TIMP metallopeptidase inhibitor 2): ExTRI, SIGNOR; PMID 19786833

Targets with no sign in the literature, counted as activated by default (41):
- ASCL1 (achaete-scute family bHLH transcription factor 1): ExTRI; PMID 16371653
- BRCA1 (BRCA1 DNA repair associated): ExTRI; PMID 22197621
- CXCL8 (C-X-C motif chemokine ligand 8): ExTRI; PMID 23051921
- DNMT3A (DNA methyltransferase 3 alpha): ExTRI; PMID 22733537
- DNMT3B (DNA methyltransferase 3 beta): ExTRI; PMID 15362956
- DNMT3L (DNA methyltransferase 3 like): ExTRI; PMID 17965599, 18544626
- EHMT2 (euchromatic histone lysine methyltransferase 2): ExTRI; PMID 16371653
- EPCAM (epithelial cell adhesion molecule): ExTRI; PMID 24489952
- ESR1 (estrogen receptor 1): ExTRI; PMID 22558281
- FATE1 (fetal and adult testis expressed 1): ExTRI; PMID 23772023
- FOXP3 (forkhead box P3): IntAct; PMID 19109157
- GFAP (glial fibrillary acidic protein): ExTRI; PMID 23439558
- GH1 (growth hormone 1): ExTRI; PMID 17998942
- HLA-DRB1 (major histocompatibility complex, class II, DR beta 1): ExTRI; PMID 25232375
- IFNG (interferon gamma): ExTRI; PMID 16724115
- INHA (inhibin subunit alpha): ExTRI; PMID 22865368
- JUP (junction plakoglobin): ExTRI, GEREDB, TRRUST; PMID 17998942
- KDM1A (lysine demethylase 1A): ExTRI; PMID 23379582
- KEAP1 (kelch like ECH associated protein 1): ExTRI; PMID 24525405
- MBD3 (methyl-CpG binding domain protein 3): ExTRI; PMID 12101420
- MBD4 (methyl-CpG binding domain 4, DNA glycosylase): ExTRI; PMID 12101420
- MGMT (O-6-methylguanine-DNA methyltransferase): ExTRI; PMID 23715499
- MT1A (metallothionein 1A): ExTRI; PMID 12417732
- MYOG (myogenin): ExTRI; PMID 22426358
- PDLIM7 (PDZ and LIM domain 7): ExTRI; PMID 21752916
- RARB (retinoic acid receptor beta): ExTRI; PMID 20426865
- RASSF1 (Ras association domain family member 1): GEREDB; PMID 16682412
- RB1 (RB transcriptional corepressor 1): ExTRI; PMID 22733537
- RRP8 (ribosomal RNA processing 8): ExTRI; PMID 23439558
- SETDB1 (SET domain bifurcated histone lysine methyltransferase 1): TRRUST; PMID 16682412
- SFN (stratifin): ExTRI; PMID 20625516
- SFRP1 (secreted frizzled related protein 1): TRRUST; PMID 24374650
- SFRP5 (secreted frizzled related protein 5): TRRUST; PMID 24374650
- SLC25A31 (solute carrier family 25 member 31): GEREDB; PMID 16051982
- SMARCA4 (SWI/SNF related BAF chromatin remodeling complex subunit ATPase 4): ExTRI; PMID 16322236
- STAT4 (signal transducer and activator of transcription 4): ExTRI; PMID 23772023
- TERT (telomerase reverse transcriptase): ExTRI; PMID 20625516
- TNFRSF12A (TNF receptor superfamily member 12A): ExTRI, NTNU curated; PMID 24895120
- TWSG1 (twisted gastrulation BMP signaling modulator 1): ExTRI; PMID 22733537
- VEGFA (vascular endothelial growth factor A): ExTRI; PMID 23220192
- WIF1 (Wnt inhibitory factor 1): ExTRI; PMID 23939044
